peptidoglycan lytic transglycosylase
EC 4.2.2.29
Class: Lyases > Carbon-oxygen lyases > Acting on polysaccharides
Systematic name: peptidoglycan N-acetylmuramate---N-acetyl-beta-D-glucosamine lyase
Also called: lytic murein transglycosylase; endolytic murein transglycosylase; lytic transglycosylase; endolytic transglycosylase; MtlA; MltB; MltC; MltD; MltE; MltF; MltG; Slt; RlpA; SleB; SpoIID

Reaction:
- a peptidoglycan chain = a peptidoglycan chain with N-acetyl-1,6-anhydromuramyl-(peptide) at the reducing end + a peptidoglycan chain with N-acetylglucosamine at the non-reducing end

Reactions in KEGG:
- G13347 <=> G13345 + G13346 (R13248)

Substrates:
- peptidoglycan chain

Products:
- peptidoglycan chain with N-acetyl-1,6-anhydromuramyl-(peptide) at the reducing end; peptidoglycan chain with N-acetylglucosamine at the non-reducing end

Comment:
- A group of bacterial enzymes that catalyse the non-hydrolytic cleavage of peptidoglycan (PG). The enzymes fragment the polysaccharide chain at the beta-1,4-glycosidic bond between N-acetylmuramic acid and N-acetylglucosamine residues by an intramolecular cyclization of the N-acetylmuramyl moiety to yield a 1,6-anhydro-N-acetyl-beta-D-muramyl product. Includes endolytic transglycosylase activity that fragments the glycan chain internally and exolytic transgylcosylase activity that cleaves a terminal disaccharide from the end of the glycan strand. The MtlG enzyme of Gram-negative bacteria may function to regulate glycan strand length within the PG polymer.

Orthologs:
- peptidoglycan lytic transglycosylase (slt, K08309): E. coli slt
- peptidoglycan lytic transglycosylase A (mltA, K08304): E. coli mltA
- peptidoglycan lytic transglycosylase G (mltG, K07082): E. coli mltG
- stage II sporulation protein D (peptidoglycan lytic transglycosylase) (spoIID, K06381)
- peptidoglycan lytic transglycosylase E (mltE, emtA, K08308): E. coli emtA
- peptidoglycan lytic transglycosylase F (mltF, K18691): E. coli mltF
- peptidoglycan lytic transglycosylase D (mltD, dniR, K08307): E. coli mltD
- peptidoglycan lytic transglycosylase C (mltC, K08306): E. coli mltC
- peptidoglycan lytic transglycosylase (rlpA, K03642): E. coli rlpA
- peptidoglycan lytic transglycosylase B (mltB, K08305): E. coli mltB
- peptidoglycan lytic transglycosylase (sleB, K27245)

History:
- EC 4.2.2.29 created 2023

References:
- Holtje JV et al. Novel type of murein transglycosylase in Escherichia coli. J Bacteriol 124:1067-76 (1975) PMID:357
- Yunck R et al. Identification of MltG as a potential terminase for peptidoglycan polymerization in bacteria. Mol Microbiol 99:700-18 (2016) PMID:26507882
- Dik DA et al. Lytic transglycosylases: concinnity in concision of the bacterial cell wall. Crit Rev Biochem Mol Biol 52:503-542 (2017) PMID:28644060
